Reaction: 4-Hydroxyglucobrassicin + S-Adenosyl-L-methionine <=> 4-Methoxyglucobrassicin + S-Adenosyl-L-homocysteine
KEGG reaction R13772

Equation:
4-Hydroxyglucobrassicin + S-Adenosyl-L-methionine <=> 4-Methoxyglucobrassicin + S-Adenosyl-L-homocysteine

Substrate-product pairs:
  4-Hydroxyglucobrassicin / 4-Methoxyglucobrassicin (RC00392)

Pathways:
  Glucosinolate metabolism (map00966)

Enzymes:
  (EC 2.1.1.-)

Orthologs:
  hydroxy-3-indolylmethylglucosinolate O-methyltransferase (IGMT, K22703): Arabidopsis IGMT1, IGMT3, IGMT2, IGMT4, IGMT5

Comment:
  4-hydroxy-3-indolylmethylglucosinolate O-methyltransferase
